Organism: Campylobacter jejuni subsp. jejuni serotype O:23/36 (strain 81-176)

Member: Lipoprotein signal peptidase, gene lspA (CJJ81176_0384), UniProt A1VY81, EC 3.4.23.36
  Release of signal peptides from bacterial membrane prolipoproteins. Hydrolyzes -Xaa-Yaa-Zaa-|-(S,diacylglyceryl)Cys-, in which Xaa is hydrophobic (preferably Leu), and Yaa (Ala or Ser) and Zaa (Gly or Ala) have small, neutral side chains.
  Location: Cell inner membrane; Multi-pass membrane protein
  Evidence for the pathway: by sequence model

Pathway: lipoprotein biosynthesis (signal peptide cleavage) (protein modification) in Campylobacter jejuni subsp. jejuni serotype O:23/36 (strain 81-176).
